MNXR187862: reaction in the MetaNetX namespace

Reaction: all-trans-adonixanthin (MNXM3897) + H2O (WATER) = 4,4-dihydroxyzeaxanthin (MNXM818638)
Mass and charge balanced.
Compounds:
- all-trans-adonixanthin (MNXM3897; chebi:80217), C40H54O3, charge 0, SMILES CC1=C(/C=C/C(C)=C/C=C/C(C)=C/C=C/C=C(C)/C=C/C=C(C)/C=C/C2=C(C)C(=O)[C@@H](O)CC2(C)C)C(C)(C)C[C@H](O)C1
- H2O (WATER; mnx:WATER), H2O, charge 0, SMILES [H]O[H]
- 4,4-dihydroxyzeaxanthin (MNXM818638; metacycM:CPD-20423), C40H56O4, charge 0, SMILES CC1=C(/C=C/C(C)=C/C=C/C(C)=C/C=C/C=C(C)/C=C/C=C(C)/C=C/C2=C(C)C(O)(O)[C@@H](O)CC2(C)C)C(C)(C)C[C@H](O)C1

The same reaction in each source database:
- MetaCyc RXN-18963: 4,4-dihydroxyzeaxanthin => adonixanthin + H2O
- ModelSEED rxn48206: 4,4-dihydroxyzeaxanthin = H2O + Adonixanthin
